Organism: Homo sapiens
Source: DisGeNet, disease

Members (2):
- HDAC8, LAS1L

Category: WILSON-TURNER X-LINKED MENTAL RETARDATION SYNDROME